# PD-140548
Type: synthetic organic

Targets:
1. CCK1 receptor [Cckar] (antagonist, selective; pIC50 8.6; rat; PMID 8605955)
2. CCK2 receptor [Cckbr] (antagonist; pIC50 6.6; rat; PMID 7684452)